Target: FANCD2
Organism: Homo sapiens
Identifier: Q9BXW9
Protein name: Fanconi anemia group D2 protein

Regulation collected from pathway and interaction resources:
- FANCL (E3 ubiquitin-protein ligase FANCL) activates FANCD2 [ACSN, HINT, SIGNOR, SPIKE, Wang; PMID 12535671, 12972610, 14988723, 15136767, 16697054, 18550849, 18931676, 19282663, 19622404, 19686080, 19772495, 19847258, 20832754, 21948210, 22266823, 22615860, 22657828, 23253856, 23444773, 24089143, 24095737, 8020957, 24623813, 25489943, 27986371, 28162934, 30335751, 30456385, 31253762, 32092106, 32420600, 32510829, 33686268, 36385258, 17396147, 18985065, 19622405]
- ATM (Serine-protein kinase ATM) activates FANCD2 [ACSN, BEL-Large-Corpus, Cui2007, HINT, HPRD, HPRD-phos, Lit-BM-17, NCI-PID, NetworKIN, PhosphoPoint, PhosphoSite, REACH, SIGNOR, SPIKE, Sparser, Wang, dbPTM, iPTMnet, phosphoELM; PMID 11877377, 12086603, 12607003, 15459660, 15964794, 16163361, 17303408, 23847781, 14499622, 20068231, 17570479, 16943440, 12427531, 12507559, 12612651, 14599770, 14667412, 15057286, 15279770, 15279794, 15279810, 15607958, 15979372, 16280053, 19101576, 19774700, 21466974, 22057367, 25891850, 26520367, 27094386, 28552166, 28825622, 32585979, 17525332]
- FANCE (Fanconi anemia group E protein) activates FANCD2 [ACSN, BioGRID, Cui2007, HINT, HPRD, IntAct, Lit-BM-17, SPIKE, Wang; PMID 12535671, 12972610, 14988723, 15136767, 16697054, 18550849, 18931676, 19282663, 19622404, 19686080, 19772495, 19847258, 20832754, 21948210, 22266823, 22615860, 22657828, 23253856, 23444773, 24089143, 24095737, 8020957, 17308347, 12093742, 12649160, 15115758, 16127171, 16513431, 24451376, 33686268, 19704162, 26277624, 17145710]
- BLM (RecQ-like DNA helicase BLM) activates FANCD2 [ACSN, HPRD, InnateDB, SPIKE; PMID 12535671, 12972610, 14988723, 15136767, 16697054, 18550849, 18931676, 19282663, 19622404, 19686080, 19772495, 19847258, 20832754, 21948210, 22266823, 22615860, 22657828, 23253856, 23444773, 24089143, 24095737, 8020957, 15257300, 25135477, 19622405]
- FANCA (Fanconi anemia group A protein) activates FANCD2 [ACSN, HINT, Wang; PMID 12535671, 12972610, 14988723, 15136767, 16697054, 18550849, 18931676, 19282663, 19622404, 19686080, 19772495, 19847258, 20832754, 21948210, 22266823, 22615860, 22657828, 23253856, 23444773, 24089143, 24095737, 8020957, 33686268]
- FANCC (Fanconi anemia group C protein) activates FANCD2 [ACSN, HPRD, Wang; PMID 12535671, 12972610, 14988723, 15136767, 16697054, 18550849, 18931676, 19282663, 19622404, 19686080, 19772495, 19847258, 20832754, 21948210, 22266823, 22615860, 22657828, 23253856, 23444773, 24089143, 24095737, 8020957, 11751423]
- FAAP100 (Fanconi anemia core complex-associated protein 100) activates FANCD2 [ACSN, Wang; PMID 12535671, 12972610, 14988723, 15136767, 16697054, 18550849, 18931676, 19282663, 19622404, 19686080, 19772495, 19847258, 20832754, 21948210, 22266823, 22615860, 22657828, 23253856, 23444773, 24089143, 24095737, 8020957]
- FAAP24 (Fanconi anemia core complex-associated protein 24) activates FANCD2 [ACSN, Wang; PMID 12535671, 12972610, 14988723, 15136767, 16697054, 18550849, 18931676, 19282663, 19622404, 19686080, 19772495, 19847258, 20832754, 21948210, 22266823, 22615860, 22657828, 23253856, 23444773, 24089143, 24095737, 8020957]
- FANCB (Fanconi anemia group B protein) activates FANCD2 [ACSN, Wang; PMID 12535671, 12972610, 14988723, 15136767, 16697054, 18550849, 18931676, 19282663, 19622404, 19686080, 19772495, 19847258, 20832754, 21948210, 22266823, 22615860, 22657828, 23253856, 23444773, 24089143, 24095737, 8020957]
- FANCF (Fanconi anemia group F protein) activates FANCD2 [ACSN, Wang; PMID 12535671, 12972610, 14988723, 15136767, 16697054, 18550849, 18931676, 19282663, 19622404, 19686080, 19772495, 19847258, 20832754, 21948210, 22266823, 22615860, 22657828, 23253856, 23444773, 24089143, 24095737, 8020957]
- FANCG (Fanconi anemia group G protein) activates FANCD2 [ACSN, Wang; PMID 12535671, 12972610, 14988723, 15136767, 16697054, 18550849, 18931676, 19282663, 19622404, 19686080, 19772495, 19847258, 20832754, 21948210, 22266823, 22615860, 22657828, 23253856, 23444773, 24089143, 24095737, 8020957]
- FANCM (Fanconi anemia group M protein) activates FANCD2 [ACSN, Wang; PMID 12535671, 12972610, 14988723, 15136767, 16697054, 18550849, 18931676, 19282663, 19622404, 19686080, 19772495, 19847258, 20832754, 21948210, 22266823, 22615860, 22657828, 23253856, 23444773, 24089143, 24095737, 8020957]
- HES1 (Transcription factor HES-1) activates FANCD2 [ACSN, Wang; PMID 12535671, 12972610, 14988723, 15136767, 16697054, 18550849, 18931676, 19282663, 19622404, 19686080, 19772495, 19847258, 20832754, 21948210, 22266823, 22615860, 22657828, 23253856, 23444773, 24089143, 24095737, 8020957]
- FANCI (Fanconi anemia group I protein) activates FANCD2 [BioGRID, HINT, HPRD, Lit-BM-17, SPIKE, Wang; PMID 17460694, 18931676, 19561358, 21719678, 25168188, 27773793, 20603015, 24451376, 25319828, 25862789, 28575658, 28684355, 30456385, 32269332, 32510829, 33686268, 33795880, 36170365, 36385258, 22855611, 24623813]
- USP1 (Ubiquitin carboxyl-terminal hydrolase 1) inhibits (majority of sources) or activates FANCD2 [ACSN, BioGRID, HINT, HPRD, SIGNOR, SPIKE, Wang; PMID 18082604, 18082605, 18931676, 19075014, 19217432, 19264559, 19622404, 19686080, 23589330, 36170365, 15694335, 27986371, 30456385, 31253762, 32510829, 33795880, 36385258, 16633336]
- CHEK1 (Serine/threonine-protein kinase Chk1) activates FANCD2 [ACSN, PhosphoSite, REACH, SIGNOR, SPIKE, iPTMnet; PMID 14988723, 15459660, 15798197, 17102137, 17116885, 17296725, 17384638, 17582221, 18677104, 18931676, 19686080, 19793801, 19861535, 22057367]
- ATR (Serine/threonine-protein kinase ATR) activates FANCD2 [BioGRID, Cui2007, HINT, HPRD, NCI-PID, PhosphoSite, REACH, RLIMS-P, SIGNOR, SPIKE, Wang, iPTMnet, phosphoELM; PMID 14988723, 16943440, 22258451, 19101576, 22057367, 27094386, 27713304, 15616588, 18077418, 18082599]
- WDR48 (WD repeat-containing protein 48) activates FANCD2 [ACSN, Wang; PMID 18082604, 18082605, 18931676, 19075014, 19217432, 19264559, 19622404, 19686080, 23589330]
- UBE2T (Ubiquitin-conjugating enzyme E2 T) activates FANCD2 [ACSN, HINT, SPIKE, Wang; PMID 12239151, 18931676, 19622404, 19686080, 22615860, 26046368, 33686268, 17768402]
- BRCA1 (Breast cancer type 1 susceptibility protein) activates FANCD2 [HINT, HPRD, Lit-BM-17, SIGNOR, SPIKE, Wang; PMID 11239454, 12239151, 12887909, 14499622, 25652403, 12485996, 16713569]
- MRE11 (Double-strand break repair protein MRE11) acts on FANCD2 [HPRD, HPRD-phos, IntAct, PhosphoSite, Sparser, phosphoELM; PMID 12447395, 19609304, 15279810]
- FAAP100+FAAP24+FANCA+FANCB+FANCC+FANCE+FANCF+FANCG+FANCL+FANCM complex activates FANCD2 [SIGNOR; PMID 17396147, 18985065]
- MEN1 (Menin) activates FANCD2 [HPRD, SIGNOR, SPIKE; PMID 12874027, 16997566]
- ATM+NBN complex activates FANCD2 [SPIKE; PMID 12082606]
- BARD1+BRCA1 complex activates FANCD2 [SIGNOR; PMID 12485996]
- CSNK2A1 (Casein kinase II subunit alpha) inhibits FANCD2 [PhosphoSite, SIGNOR; PMID 31167143]
- FANCA+FANCB+FANCC+FANCE+FANCF+FANCG+FANCL+FANCM complex activates FANCD2 [SPIKE; PMID 16357213]
- RAD18 (E3 ubiquitin-protein ligase RAD18) activates FANCD2 [SIGNOR; PMID 26871286]
- Signalling regulators without a cited paper, each activates FANCD2: BARD1, TREX1, ZBTB32 [Wang]
- Signalling regulators without a cited paper, each acts on FANCD2: MRE11 [iPTMnet]
- E2F4 (Transcription factor E2F4) induces transcription of FANCD2 [ENCODE-proximal, HTRI, HTRIdb, DoRothEA confidence D; PMID 11799066, 17531812]
- AR (Androgen receptor) regulates transcription of FANCD2 [HTRIdb; PMID 20610535]
- E2F1 (Transcription factor E2F1) induces transcription of FANCD2 [ARACNe-GTEx, TFactS, DoRothEA confidence A; PMID 18438432]
- hsa-let-7i targets the mRNA of FANCD2 [miRecords; PMID 19939273]
- Small molecules without a cited paper, each acts on FANCD2: 31703 [CancerDrugsDB]
- Phosphorylation at Ser222 by ATM [BEL-Large-Corpus, HPRD, KEA, NCI-PID, PhosphoSite, REACH, SIGNOR, Sparser, dbPTM, phosphoELM; PMID 12086603, 17570479, 12427531, 12507559, 12612651, 14599770, 14667412, 15057286, 15279770, 15279794, 15279810, 15607958, 15979372, 16280053, 19101576, 19774700, 21466974, 25891850, 26520367, 27094386, 28552166, 28825622, 32585979]; MRE11 [HPRD, KEA, PhosphoSite, Sparser, phosphoELM; PMID 12447395, 15279810]
- Phosphorylation at Ser331 by CHEK1 [PhosphoSite, REACH, SIGNOR; PMID 19861535, 22057367]
- Phosphorylation at Thr596 by ATR [HPRD, PhosphoSite, phosphoELM]
- Phosphorylation at Thr608 by ATR [PhosphoSite]
- Phosphorylation at Thr691 by ATR [HPRD, PhosphoSite, REACH, SIGNOR; PMID 16943440, 19101576, 22057367, 27713304]; ATM [HPRD, PhosphoSite, REACH, Sparser; PMID 19774700, 22057367]
- Phosphorylation at Ser717 by ATR [HPRD, PhosphoSite, REACH, RLIMS-P, SIGNOR, phosphoELM; PMID 16943440, 19101576, 22057367, 27094386, 27713304]; ATM [HPRD, PhosphoSite, REACH, Sparser, phosphoELM; PMID 19774700, 22057367, 27094386]
- Phosphorylation at Ser882 by CSNK2A1 [PhosphoSite, SIGNOR; PMID 31167143]
- Phosphorylation at Thr884 by CSNK2A1 [PhosphoSite, SIGNOR; PMID 31167143]
- Phosphorylation at Ser886 by CSNK2A1 [PhosphoSite, SIGNOR; PMID 31167143]
- Phosphorylation at Ser891 by CSNK2A1 [PhosphoSite, SIGNOR; PMID 31167143]
- Phosphorylation at Thr896 by CSNK2A1 [PhosphoSite, SIGNOR; PMID 31167143]
- Phosphorylation at Ser898 by CSNK2A1 [PhosphoSite, SIGNOR; PMID 31167143]
- Phosphorylation at Ser1257 by ATM [HPRD, KEA, PhosphoSite, phosphoELM; PMID 12086603, 20068231, 17570479]
- Phosphorylation at Ser1401 by ATM [NCI-PID, SIGNOR; PMID 12086603, 12612651]
- Phosphorylation at Ser1404 by ATM [NCI-PID, REACH, SIGNOR, Sparser, dbPTM; PMID 12086603, 12612651, 19101576]
- Phosphorylation at Ser1407 by ATM [SIGNOR; PMID 12086603]
- Binding partners, no direction known: DCLRE1B [SPIKE; PMID 18469862]; NBN [HPRD, IntAct; PMID 12447395, 19609304]; PCNA [SPIKE; PMID 19704162]; POLN [SPIKE; PMID 19995904]; RAD51 [BioGRID, HPRD, KEGG; PMID 30818369, 12239151]; RBBP8 [BioGRID, HINT; PMID 24556218, 24794430, 24794434]; TNFRSF1A [CancerCellMap, HPRD, NetPath, SPIKE, Wang; PMID 14743216, 17145710]; TNFRSF1B [CancerCellMap, HPRD, NetPath, SPIKE, Wang; PMID 14743216, 17145710]; UBB [Cui2007, HPRD, Wang; PMID 15694335]; UBC [BioGRID, HINT; PMID 29463306, 22855611, 32269332, 36170365]

Intercellular roles and location: intracellular, transmembrane, transmembrane predicted
NetPath pathways: Tumor necrosis factor (TNF) alpha